Organism: Homo sapiens
Source: DisGeNet, disease

Members (12):
- CCND1, CDKN1A, EGFR, ERBB2, HRAS, NQO1, ODC1, PTGS2, SOD2, SPRR1A, TGFA, TGFB1

Category: Papilloma, Squamous Cell